Working model of 2-AG dependent mobilization of cholesterol
Cannabinoids activate the insulin pathway to modulate mobilization of cholesterol in C. elegans. Bruno Hernandez-Cravero, et al. PLoS Genet. 2022 Nov;18(11):e1010346. PMC9674138, F8

Under interaction of 2-AG with an unknown target in sensory neurons, multiple signaling mechanisms are likely to converge on activation of the IIS pathway and inhibition of DAF-16/FOXO. Signaling through the DAF-2 insulin receptor has several functions and could be involved in modulation of the intracellular traffic of cholesterol. The interaction of SBP-1 with the IIS pathway remains to be established, but is likely that such interaction is essential for 2-AG-dependent mobilization of cholesterol. For more details see the text.

Automatic matches of the figure's words to Caenorhabditis elegans gene names (unchecked): daf-12, osm-9, ocr-2, hid-1, unc-31, daf-2, age-1, akt-1, daf-16, sbp-1
Automatic matches of the figure's words to Mus musculus gene names (unchecked): Das, Hid1, Akt1
